Organism: Homo sapiens
EC: 1.14.17.-
Location: Endoplasmic reticulum membrane; Single-pass type I membrane protein
General function: Involved in monooxygenase activity
Domains: Cu2_monooxygen (PF01082), DOMON (PF03351)

## Associated metabolites
Copper

## Gene Ontology
Function: oxidoreductase activity, acting on paired donors, with incorporation or reduction of molecular oxygen, reduced ascorbate as one donor, and incorporation of one atom of oxygen; copper ion binding; dopamine beta-monooxygenase activity; monooxygenase activity; cation binding; ion binding; metal ion binding; binding; catalytic activity; transition metal ion binding; oxidoreductase activity
Process: histidine catabolic process; histidine family amino acid metabolic process; oxidation reduction; cellular amino acid and derivative metabolic process; metabolic process; cellular amino acid metabolic process; histidine metabolic process; catecholamine metabolic process; cellular metabolic process; cellular process; cellular biogenic amine metabolic process; cellular amino acid derivative metabolic process

## References
PMID 14574404, PMID 14702039, PMID 15489334, PMID 17974005, PMID 12975309, PMID 9751809, PMID 15337741

Protein: DBH-like monooxygenase protein 1 (gene MOXD1, UniProt Q6UVY6, HMDBP04307, locus 6q23.2); also called Monooxygenase X